OMEGA-HYDROXY-FATTY-ACID (cpd27708) in ModelSEED biochemistry

formula C2H4O3R, charge 0; SMILES O=C(O)*CO

Synonyms: Omega-Hydroxy-long-Chain-Fatty-Acid; an omega-hydroxy fatty acid; an omega-hydroxy long-chain fatty acid; an omega-hydroxy medium-chain fatty acid; an omega-hydroxy short-chain fatty acid; an omega-hydroxy very-long-chain fatty acid; an omega-hydroxy-long-chain fatty acid; an omega-hydroxy-ultra-long-chain fatty acid

MetaCyc OMEGA-HYDROXY-FATTY-ACID, Omega-Hydroxy-Medium-Chain-Fatty-Acid, Omega-Hydroxy-Short-Chain-Fatty-Acid; ChEBI 140992, 147288, 176542

Formed in:
- 2 NADPH + O2 + Fatty-Acids <=> H2O + 2 NADP + OMEGA-HYDROXY-FATTY-ACID (rxn23937)
- O2 + Reduced flavin + Long-Chain-Fatty-Acids <=> H2O + Flavin + OMEGA-HYDROXY-FATTY-ACID (rxn42360)
- O2 + Reduced flavin + Fatty-Acids <=> H2O + Flavin + OMEGA-HYDROXY-FATTY-ACID (rxn46248)
- NADPH + O2 + H+ + Fatty-Acids <=> H2O + NADP + OMEGA-HYDROXY-FATTY-ACID (rxn47109)
- O2 + an omega-methyl fatty acid + reduced [NADPH--hemoprotein reductase] <=> H2O + H+ + OMEGA-HYDROXY-FATTY-ACID + oxidized [NADPH--hemoprotein reductase] (rxn50928)
- O2 + an omega-methyl-long-chain fatty acid + reduced [NADPH--hemoprotein reductase] <=> H2O + H+ + OMEGA-HYDROXY-FATTY-ACID + oxidized [NADPH--hemoprotein reductase] (rxn54150)
- O2 + an omega-methyl-ultra-long-chain fatty acid + reduced [NADPH--hemoprotein reductase] <=> H2O + H+ + OMEGA-HYDROXY-FATTY-ACID + oxidized [NADPH--hemoprotein reductase] (rxn55453)
- O2 + an omega-methyl-very-long-chain fatty acid + reduced [NADPH--hemoprotein reductase] <=> H2O + H+ + OMEGA-HYDROXY-FATTY-ACID + oxidized [NADPH--hemoprotein reductase] (rxn56433)
Consumed in:
- ATP + CoA + OMEGA-HYDROXY-FATTY-ACID <=> PPi + AMP + HYDROXY-ACYL-COA (rxn22511, EC 6.2.1.-)
- O2 + OMEGA-HYDROXY-FATTY-ACID <=> H2O2 + OMEGA-ALDEHYDE-FATTY-ACID (rxn23938)
- ATP + CoA + OMEGA-HYDROXY-FATTY-ACID <=> PPi + AMP + Omega-Hydroxy-Long-Chain-Fatty-Acyl-Coa (rxn43961)
- NAD + OMEGA-HYDROXY-FATTY-ACID <=> NADH + H+ + OMEGA-ALDEHYDE-FATTY-ACID (rxn50929)
- O2 + OMEGA-HYDROXY-FATTY-ACID + reduced [NADPH--hemoprotein reductase] <=> 2 H2O + H+ + OMEGA-ALDEHYDE-FATTY-ACID + oxidized [NADPH--hemoprotein reductase] (rxn51115)